Relations of Homo sapiens RPL7AP34 in Comparative Toxicogenomics Database, through Pathway Commons

RPL7AP34 is affected by O-methyleugenol [PMID 32234424]; benzo[a]pyrene [PMID 32234424]; sodium arsenite [PMID 34032870].